Organism: Musa acuminata (Banana) (Musa cavendishii)

Member: Deoxyhypusine synthase, gene DHS, UniProt Q9AXQ9, EC 2.5.1.46
  [eIF5A protein]-L-lysine + spermidine = [eIF5A protein]-deoxyhypusine + propane-1,3-diamine [RHEA:33299]
  Cofactors: NAD(+)

Pathway: eIF5A hypusination (protein modification) in Musa acuminata (Banana) (Musa cavendishii).
